MNXR172776: glycine hydroxymethyltransferase

Reaction: holo-SHMT1 (MNXM1100150) = apo-SHMT1 (MNXM1100151) + pyridoxal 5'-phosphate (MNXM161)
Not balanced or not checked.
EC numbers: 2.1.2.1 (glycine hydroxymethyltransferase)

The same reaction in each source database:
- SABIO-RK 14978: Pyridoxal phosphate + apo-SHMT1 = holo-SHMT1
